MNXR173737: thioredoxin:(5Z,9alpha,11alpha,13E,15S)-9,11-epidioxy-15-hydroxy-prosta-5,13-dienoate oxidoreductase

Reaction: prostaglandin F2alpha + trdox = H(+) + prostaglandin H2 + Thioredoxin
Mass and charge balanced.
Compounds:
- prostaglandin F2alpha (MNXM1364070; chebi:57404), C20H33O5, charge -1, SMILES CCCCC[C@H](O)/C=C/[C@@H]1[C@@H](C/C=C\CCCC(=O)[O-])[C@@H](O)C[C@H]1O
- trdox (MNXM729079; seedM:cpd11420), C10H13N4O4S2*4, charge 1, SMILES [*][NH2+][C@H]1CSSC[C@@H](C([*])=O)NC(=O)[C@H]([*])NC(=O)[C@H]([*])NC1=O
- H(+) (MNXM1; mnx:PROTON), H, charge 1, SMILES [H+]
- prostaglandin H2 (MNXM730289; chebi:57405), C20H31O5, charge -1, SMILES CCCCC[C@H](O)/C=C/[C@@H]1[C@@H](C/C=C\CCCC(=O)[O-])[C@@H]2C[C@H]1OO2
- Thioredoxin (MNXM741334; keggC:C00342), C10H14N4O4S2*4, charge 0, SMILES [*]N[C@@H](CS)C(=O)N[C@@H]([*])C(=O)N[C@@H]([*])C(=O)N[C@@H](CS)C([*])=O
EC numbers: 1.11.1.20 (prostamide/prostaglandin F2alpha synthase)

The same reaction in each source database:
- ModelSEED rxn16348 (thioredoxin:(5Z,9alpha,11alpha,13E,15S)-9,11-epidioxy-15-hydroxy-prosta-5,13-dienoate oxidoreductase; R09506): Prostaglandin H2 + trdrd = PGF2a + trdox
